SLC12A2
Organism: Homo sapiens
Identifier: P55011
Protein name: Solute carrier family 12 member 2

Regulation collected from pathway and interaction resources:
OXSR1 (Serine/threonine-protein kinase OSR1) activates (majority of sources) or inhibits SLC12A2 [HPRD, PhosphoPoint, PhosphoSite, SIGNOR, SPIKE, Wang, iPTMnet; PMID 16669787, 12145304, 12145305, 16077079, 21423148, 24702155, 17721439]
STK39 (STE20/SPS1-related proline-alanine-rich protein kinase) activates SLC12A2 [HPRD, PhosphoPoint, PhosphoSite, REACH, RLIMS-P, SIGNOR, iPTMnet; PMID 14563843, 16669787, 27782176, 16990453]
ATM (Serine-protein kinase ATM) acts on SLC12A2 [SPIKE; PMID 17525332]
PRKAA1 (5'-AMP-activated protein kinase catalytic subunit alpha-1) acts on SLC12A2 [PhosphoSite, iPTMnet; PMID 20442269]
PRKAA1+PRKAA2+PRKAB1+PRKAB2+PRKAG1+PRKAG2+PRKAG3 complex inhibits SLC12A2 [SIGNOR; PMID 24702155]
WNK1 (Serine/threonine-protein kinase WNK1) activates SLC12A2 [SIGNOR; PMID 36318922]
WNK3 (Serine/threonine-protein kinase WNK3) activates SLC12A2 [SIGNOR, iPTMnet; PMID 21613606]
Signalling regulators without a cited paper, each inhibits SLC12A2: EGF [Wang]
Signalling regulators without a cited paper, each acts on SLC12A2: PRKAA2 [iPTMnet]
AR (Androgen receptor) regulates transcription of SLC12A2 [HTRIdb; PMID 20610535]
FOXA2 (Hepatocyte nuclear factor 3-beta) induces transcription of SLC12A2 [Pavlidis2021; PMID 25921584]
Phosphorylation at Ser77 by PRKAG2 [PhosphoSite, SIGNOR; PMID 24702155]; PRKAG1 [PhosphoSite, SIGNOR; PMID 24702155]; PRKAG3 [PhosphoSite, SIGNOR; PMID 24702155]; PRKAA1 [PhosphoSite, SIGNOR; PMID 24702155]; PRKAB1 [PhosphoSite, SIGNOR; PMID 24702155]; PRKAB2 [PhosphoSite, SIGNOR; PMID 24702155]; PRKAA2 [PhosphoSite, SIGNOR; PMID 24702155]
Phosphorylation at Thr203 by OXSR1 [HPRD, KEA, PhosphoSite, SIGNOR; PMID 16669787, 12145304]; STK39 [HPRD, PhosphoSite, REACH; PMID 27782176]
Phosphorylation at Thr207 by OXSR1 [HPRD, KEA, PhosphoSite, SIGNOR; PMID 16669787]; STK39 [HPRD, PhosphoSite]
Phosphorylation at Thr212 by OXSR1 [HPRD, KEA, PhosphoSite, SIGNOR; PMID 16669787, 12145304]; STK39 [HPRD, PhosphoSite, RLIMS-P; PMID 16669787]
Phosphorylation at Thr217 by OXSR1 [PhosphoSite]
Phosphorylation at Thr230 by OXSR1 [PhosphoSite]
Phosphorylation at Ser242 by PRKAA1 [PhosphoSite]
Phosphorylation at Thr1023 by WNK1 [SIGNOR; PMID 36318922]
Binding partners, no direction known: SLC12A2 [HINT, HPRD; PMID 32081947, 33597714, 36239040, 36306358, 10736171]

Intercellular roles and location: cell surface, extracellular, intracellular, plasma membrane, receptor, transmembrane, transporter
NetPath pathways: Prolactin